A compound

[Properties]
Formula: C23H28O10
Exact mass: 464.1682
Mol weight: 464.46

[Classification]
Phytochemical compounds > Terpenoids > Sesquiterpenoids (C15) > Germacrenes

This compound is Enhydrin.
KEGG compound C09405

[Cross-references]
CAS: 33880-85-2
PubChem: 11596
ChEBI: 4793
KNApSAcK: C00003255
NIKKAJI: J18.793C
